TNFRSF11A
Organism: Homo sapiens
Protein name: Tumor necrosis factor receptor superfamily member 11A

Receptors in cell-cell communication lists:
1. ACE2 (Angiotensin-converting enzyme 2): listed by Cellinker (via LIANA)
2. PDCD1LG2 (Programmed cell death 1 ligand 2): listed by Cellinker (via LIANA)